arsenic acid
Oryctolagus cuniculus, Comparative Toxicogenomics Database, MeSH C025657

Interactions in context:
- [GAPDH protein co-treated with Glutathione] results in increased chemical synthesis of arsenic acid analog (PMID 19478237)
- Adenosine Monophosphate promotes the reaction [PYGM protein modified form results in increased reduction of arsenic acid] (PMID 17693425)
- glucose-1-phosphate inhibits the reaction [[PYGM protein results in increased reduction of arsenic acid] which results in increased chemical synthesis of arsenite] (PMID 17693425)
- Glutathione affects the reaction [[PYGM protein results in increased reduction of arsenic acid] which results in increased chemical synthesis of arsenite] (PMID 17693424)
- Glutathione promotes the reaction [PYGM protein modified form results in increased reduction of arsenic acid] (PMID 17693425)
- Glycogen promotes the reaction [PYGM protein modified form results in increased reduction of arsenic acid] (PMID 17693425)
- Phosphates inhibits the reaction [[PYGM protein results in increased reduction of arsenic acid] which results in increased chemical synthesis of arsenite] (PMID 17693425)
- PYGM protein modified form results in increased reduction of arsenic acid (PMID 17693425)
- [PYGM protein modified form results in increased reduction of arsenic acid] which results in increased chemical synthesis of arsenite (PMID 17693425)
- PYGM protein results in increased reduction of arsenic acid (PMID 17693425)
- [PYGM protein results in increased reduction of arsenic acid] which results in increased chemical synthesis of arsenite (PMID 17693425)
- [Sulfates results in increased phosphorylation of PYGM protein] promotes the reaction [[PYGM protein results in increased reduction of arsenic acid] which results in increased chemical synthesis of arsenite] (PMID 17693425)
